Relations of Homo sapiens an sn-glycerol 3-phosphate in HumanCyc, through Pathway Commons
Pathway Commons derived these pairs by rule from the database's reactions. Any PMIDs belong to those reactions, and may not test the pair.

an sn-glycerol 3-phosphate is used to produce alcohol; sn-glycerol 3-phosphate(2-).